MNXR183638: ceramidase

Reaction: Ceramide (MNXM1105911) + H2O (WATER) = sphing-4-enine (MNXM1364421) + Fatty-Acids (MNXM728578)
Not balanced or not checked.
Compounds:
- Ceramide (MNXM1105911; seedM:cpd00167), C19H36NO3*, charge 0, SMILES [*]C(=O)N[C@@H](CO)[C@H](O)/C=C/CCCCCCCCCCCCC
- H2O (WATER; mnx:WATER), H2O, charge 0, SMILES [H]O[H]
- sphing-4-enine (MNXM1364421; chebi:57756), C18H38NO2, charge 1, SMILES CCCCCCCCCCCCC/C=C/[C@@H](O)[C@@H]([NH3+])CO
- Fatty-Acids (MNXM728578; seedM:cpd27058), CHO2*, charge 0, SMILES [*]C(=O)O[H]
EC numbers: 3.5.1.23 (ceramidase)

The same reaction in each source database:
- ModelSEED rxn40731: H2O + Ceramide = Sphingoid + Fatty-Acids
